Curated chemical-gene interactions, Comparative Toxicogenomics Database
Organism: Daphnia magna

Effects on cell and tissue processes:
- the compound results in decreased lipid biosynthetic process (PMID 26747981)

Compound: nonylphenol (MeSH C025256)
